L-Glutamate5-semialdehyde (cpd00858) in ModelSEED biochemistry

formula C5H9NO3, charge 0, mass 131.0; SMILES [NH3+][C@@H](CCC=O)C(=O)[O-]; InChIKey KABXUUFDPUOJMW-BYPYZUCNSA-N

Synonyms: (2S)-2-ammonio-5-oxopentanoate; (2S)-2-azaniumyl-5-oxopentanoate; L-Glutamate 5-semialdehyde; L-Glutamate gamma-semialdehyde; L-glutamate 5-semialdehyde; L-glutamate gamma-semialdehyde; L-glutamate-5-semialdehyde; L-glutamate-gamma-semialdehyde

KEGG C01165; MetaCyc L-GLUTAMATE_GAMMA-SEMIALDEHYDE; ChEBI 58066; BiGG glu5sa

Formed in:
- 2-Oxoglutarate + Ornithine <=> L-Glutamate + L-Glutamate5-semialdehyde (rxn00467, EC 2.6.1.13)
- Ornithine + 2-Oxo acid <=> L-Glutamate5-semialdehyde + L-Amino acid (rxn05981, EC 2.6.1.13)
- H2O + 2-Acetamido-5-oxopentanoate <=> Acetate + L-Glutamate5-semialdehyde (rxn08968)
- NADH + H+ + L-Glutamyl 5-phosphate <=> NAD + Phosphate + L-Glutamate5-semialdehyde (rxn09412)
- 1-Pyrroline-5-carboxylate => L-Glutamate5-semialdehyde (rxn11220)
- NADH + H+ + alpha-D-Glutamyl phosphate <=> NAD + Phosphate + L-Glutamate5-semialdehyde (rxn13071)
- NADPH + H+ + alpha-D-Glutamyl phosphate <=> NADP + Phosphate + L-Glutamate5-semialdehyde (rxn13072)
- Ornithine + 2-Oxo-carboxylates <=> L-Glutamate5-semialdehyde + Amino-Acids-20 (rxn20494, EC 2.6.1.13)
- ATP + NADPH + L-Glutamate + H+ <=> NADP + ADP + Phosphate + L-Glutamate5-semialdehyde (rxn20617)
- 2-Oxoglutarate + Ornithine <=> L-Glutamate + L-Glutamate5-semialdehyde (rxn30091)
- Ornithine + 4-methylthio 2-oxobutyrate <=> L-Methionine + L-Glutamate5-semialdehyde (rxn38905, EC 2.6.1.13)
- Glyoxalate + Ornithine <=> Glycine + L-Glutamate5-semialdehyde (rxn38906, EC 2.6.1.13)
- Pyruvate + Ornithine <=> L-Alanine + L-Glutamate5-semialdehyde (rxn38907, EC 2.6.1.13)
- Ornithine + p-hydroxyphenylpyruvate <=> L-Tyrosine + L-Glutamate5-semialdehyde (rxn38908, EC 2.6.1.13)
- Ornithine + a 2-oxocarboxylate <=> L-Glutamate5-semialdehyde + L-Amino acid (rxn48866)
Consumed in:
- H2O + NAD + L-Glutamate5-semialdehyde => NADH + L-Glutamate + 2 H+ (rxn00183, EC 1.2.1.88, 1.5.1.12)
- NADP + Phosphate + L-Glutamate5-semialdehyde <=> NADPH + H+ + L-Glutamyl 5-phosphate (rxn02373, EC 1.2.1.41)
- L-Glutamate5-semialdehyde <=> H2O + H+ + 1-Pyrroline-5-carboxylate (rxn02374)
- H2O + NADP + L-Glutamate5-semialdehyde => NADPH + L-Glutamate + 2 H+ (rxn09487)
- L-Glutamate5-semialdehyde + FADH2 => H2O + FAD + L-Proline (rxn13895)
- Acetyl-CoA + L-Glutamate5-semialdehyde <=> CoA + H+ + 2-Acetamido-5-oxopentanoate (rxn40715, EC 2.3.1.271)
- ADP + Phosphate + L-Glutamate5-semialdehyde => ATP + NADPH + L-Glutamate + H+ (rxn45871)
- NH3 + L-Glutamate5-semialdehyde => H2O + (2S)-2-amino-5-iminopentanoate (rxn48074)